MNXR202081: reaction in the MetaNetX namespace

Reaction: 2 (S)-lactate (MNXM1371363) [side 1] + prostaglandin E3 (MNXM740257) [side 2] = 2 (S)-lactate (MNXM1371363) [side 2] + prostaglandin E3 (MNXM740257) [side 1]
Mass and charge balanced. Transport between compartments.
Compounds:
- (S)-lactate (MNXM1371363; chebi:16651), C3H5O3, charge -1, SMILES C[C@H](O)C(=O)[O-]
- prostaglandin E3 (MNXM740257; chebi:133132), C20H29O5, charge -1, SMILES CC/C=C\C[C@H](O)/C=C/[C@H]1[C@H](O)CC(=O)[C@@H]1C/C=C\CCCC(=O)[O-]

The same reaction in each source database:
- Rhea 74351: prostaglandin E3(out) + 2 (S)-lactate(in) = prostaglandin E3(in) + 2 (S)-lactate(out)
